RPL10A (ribosomal protein L10a)
Signalling relations curated in SPIKE. Organism: Homo sapiens.

Member of: Ribosomal proteins (family); 60S ribosomal complex (complex)
Interacts with: MAP4K4 [PMID 14743216]; MAP3K14 (IP) [PMID 14743216]; YWHAZ [PMID 15161933]; MAP3K1 [PMID 14743216]